Resolvin E1 (cpd19441) in ModelSEED biochemistry

formula C20H29O5, charge -1, mass 350.0; SMILES CC[C@@H](O)/C=C/C=C\C[C@@H](O)/C=C/C=C/C=C\[C@@H](O)CCCC(=O)[O-]; InChIKey AOPOCGPBAIARAV-OTBJXLELSA-M

Synonyms: (5S,12R,18R)-trihydroxy-(6Z,8E,10E,14Z,16E)-eicosapentaenoate; (5S,12R,18R)-trihydroxy-(6Z,8E,10E,14Z,16E)-icosapentaenoate; (5S,6Z,8E,10E,12R,14Z,16E,18R)-5,12,18-trihydroxyicosa-6,8,10,14,16-pentaenoate; 5S,12R,18R-Trihydroxy-6Z,8E,10E,14Z,16E-eicosapentaenoic acid; 5S,12R,18R-trihydroxy-6Z,8E,10E,14Z,16E-eicosapentaenoate; RvE1; RvE1(1-)

KEGG C18171; MetaCyc CPD66-57; ChEBI 91000

Formed in:
- O2 + 5S-Hydroperoxy-18R-HEPE + 2 Donor-H2 <=> 2 H2O + Resolvin E1 + 2 Acceptor (rxn45378)
- H2O + 5,6-Epoxy-18R-HEPE <=> Resolvin E1 (rxn47798)
- H2O + (5S,6S)-epoxy-(18R)-hydroxy-(7E,9E,11Z,14Z,16E)-eicosapentaenoate <=> Resolvin E1 (rxn52925)
- H2O + (7E,9E,11Z,14Z,18R,16E)-(5S,6S)-5,6-epoxyicosa-15-hydroxy-7,9,11,14,18-pentaenoate <=> Resolvin E1 (rxn59598)
- O2 + 18-HEPE => Resolvin E1 (rxn60223)
Consumed in:
- NAD + Resolvin E1 <=> NADH + H+ + 18-oxo-resolvin E1 (rxn52774)